Organism: Homo sapiens
Source: PhosphoSitePlus regulatory sites

Modified sites with a known effect (2):
- T297 phosphorylation: ACGRTTEtEKVQEFQ | domain RhoGAP | function: activity, induced; protein conformation | PMID 16087181
- S509 phosphorylation: FLRRQIAsEKEEIER | function: activity, induced | PMID 16087181

Protein: RALBP1 (ralA binding protein 1)
Protein type: GAP; GAP, Rac/Rho
UniProt: Q15311
